Reaction: 1,3-Dichloro-2-propanol <-> HCl + Epichlorohydrin (SABIO-RK)

Agrobacterium tumefaciens: In C-halide compounds (EC 3.8.1).
  - 1,3-Dichloro-2-propanol => Epichlorohydrin + HCl; rate law Michaelis-Menten; recombinant; pH 8, 30 °C; kcat 9.3 ± 0.9 s^-1, kcat/Km(1,3-Dichloro-2-propanol) 9.3e+05 M^-1 s^-1, Km(1,3-Dichloro-2-propanol) 1e-05 ± 2e-06 M
Agrobacterium tumefaciens: In C-halide compounds (EC 3.8.1), hheC (Q93D82). Source: Kinetic mechanism and enantioselectivity of halohydrin dehalogenase from Agrobacterium radiobacter (PMID 12731879).
  - 1,3-Dichloro-2-propanol => HCl + Epichlorohydrin; rate law Michaelis-Menten; recombinant; pH 7.5, 30 °C; kcat/Km(1,3-Dichloro-2-propanol) 9.7e+05 M^-1 s^-1, Km(1,3-Dichloro-2-propanol) 1e-05 M, kcat 9.7 s^-1
Agrobacterium tumefaciens: In C-halide compounds (EC 3.8.1), hheC (Q93D82). Source: Improved Catalytic Properties of Halohydrin Dehalogenase by Modification of the Halide-Binding Site (PMID 15850394).
  - 1,3-Dichloro-2-propanol => Epichlorohydrin + HCl
  - 1,3-Dichloro-2-propanol => HCl + Epichlorohydrin